Chlorodiphenyl (54% Chlorine)
Rodentia, Comparative Toxicogenomics Database, MeSH D020111

Effects on cell and tissue processes:
- [Chlorodiphenyl (54% Chlorine) co-treated with Calcium] results in increased protein kinase C activity, in Brain (PMID 2706741)
